Relations of Homo sapiens TRMT61B in HumanCyc, through Pathway Commons
The pairs below are inferred automatically from reactions and complexes. Any citations are for those, not for the pair itself.

TRMT61B catalyses a step that follows the step catalysed by MAT1A [PMID 9175157]; MAT2A [PMID 9175157]; MAT2B [PMID 9175157].
TRMT61B catalyses a step that precedes the step catalysed by AHCY [PMID 18769049]; AHCYL1; AHCYL2.
TRMT61B controls consumption of S-adenosyl-L-methionine zwitterion [PMID 23097428].
TRMT61B controls production of S-adenosyl-L-homocysteine zwitterion [PMID 23097428].